# 2-Dehydro-D-glucose + Oxygen <=> 2-Dehydro-D-glucono-1,5-lactone + Hydrogen peroxide
KEGG reaction R04048

## Equation
2-Dehydro-D-glucose + Oxygen <=> 2-Dehydro-D-glucono-1,5-lactone + Hydrogen peroxide

## Compounds
  Oxygen (C00007, O2)
  Hydrogen peroxide (C00027, H2O2)
  2-Dehydro-D-glucose (C02779, C6H10O6)
  2-Dehydro-D-glucono-1,5-lactone (C06440, C6H8O6)

## Substrate-product pairs
  2-Dehydro-D-glucose / 2-Dehydro-D-glucono-1,5-lactone (RC01059)
  Oxygen / Hydrogen peroxide (RC02755)

## Enzymes
  (EC 1.1.3.-)
